References for The MntP Mn2+ exporter (MntP) Family (TC 2.A.107)

Waters, L.S., M. Sandoval, and G. Storz. (2011). The Escherichia coli MntR miniregulon includes genes encoding a small protein and an efflux pump required for manganese homeostasis. J. Bacteriol. 193: 5887-5897.